Metap1d (MGI:MGI:1913809)
GO-CAM causal activity model. Organism: Mus musculus.

Other statements:
- Metap1d (located in mitochondrion) [high throughput direct assay: PMID 18614015]